# baiE (Bile acid 7alpha-dehydratase, P19412), [Clostridium] scindens

Lipid metabolism enzyme curated in SwissLipids (SLP:000001347). Curated reactions: 2.

- 7alpha,12alpha-dihydroxy-3-oxochol-4-en-24-oate => H2O + 12alpha-hydroxy-3-oxochola-4,6-dien-24-oate [RHEA:10437]
- 7alpha-hydroxy-3-oxochol-4-en-24-oate => 3-oxochola-4,6-dien-24-oate + H2O [RHEA:47549]